PELO (pelota homolog (Drosophila))
Signalling relations curated in SPIKE. Organism: Homo sapiens.

Upstream: MYC activates (+) PELO by transcription regulation. MYC putative target genes [Zeller 2006, PMID 17093053]
Interacts with: HACD3 (Y2H) [PMID 17145710, 17353931]; MICOS13 (IP) [PMID 17353931]; ABCD3 (Y2H) [PMID 17145710, 17353931]; RUVBL1 (IP) [PMID 17353931]; SLC25A12 (Y2H) [PMID 17145710, 17353931]; PSMD4 (IP) [PMID 16990800]; HEATR1 (IP) [PMID 17353931]; AIFM1 (Y2H) [PMID 17145710, 17353931]; MCM7 (Y2H) [PMID 17145710, 17353931]; TIMM50 (Y2H) [PMID 17145710, 17353931]; MYO1D (Y2H) [PMID 17145710, 17353931]; FANCI (IP) [PMID 17353931]